SGO2 (shugoshin-like 2 (S. pombe))
Signalling relations curated in SPIKE. Organism: Homo sapiens.

Member of: shugoshin (family)
Upstream: ATR regulates (effect not stated) SGO2 by phosphorylation. Stokes et al (Comb Lab) [Stokes 2007, PMID 18077418]
Upstream: ATM regulates (effect not stated) SGO2 by phosphorylation [Matsuoka 2007, PMID 17525332]
Interacts with: PPM1A (Y2H) [PMID 17145710]; PPP2R5E (Y2H) [PMID 17145710]; PPP2R1B (Y2H) [PMID 17145710]; SET (Y2H) [PMID 17145710]; PPP2R5D (Y2H) [PMID 17145710]; PPP2R5A (Y2H) [PMID 17145710]; PPP2CA (Y2H) [PMID 17145710]; TUSC2 (Y2H) [PMID 17145710, 17353931]